Reaction catalysed:
- (3R)-beta-phenylalanine + ATP + CoA = (3R)-3-amino-3-phenylpropanoyl-CoA + AMP + diphosphate
Rhea reactions: (3R)-beta-phenylalanine + ATP + CoA = (3R)-3-amino-3-phenylpropanoyl-CoA + AMP + diphosphate (RHEA:86359)
Cofactors recorded on its proteins: Mg(2+) (3)
Pathways recorded on its proteins:
- Alkaloid biosynthesis; taxol biosynthesis (2)
- Secondary metabolite biosynthesis (1)

Swiss-Prot proteins (3 in 3 organisms):
- Penicillium rubens (strain ATCC 28089 / DSM 1075 / NRRL 1951 / Wisconsin 54-1255) (Penicillium chrysogenum): Pc21g20650 (B6HL15)
- Taxus baccata (English yew): PCL (A0A0E3JHZ7)
- Taxus chinensis (Chinese yew) (Taxus wallichiana var. chinensis): PCL (A0AA38KJ08)

This is EC 6.2.1.78, (3R)-beta-phenylalanine--CoA ligase.
Other names: beta-phenylalanine coenzyme A ligase
Class: Ligases (EC 6.-.-.-) > Forming carbon-sulfur bonds (EC 6.2.-.-) > Acid--thiol ligases (EC 6.2.1.-)
Comments:
- The enzyme, characterized from the fungus Penicillium chrysogenum, acts on (3R)-beta-phenylalanine and has slight activity on some other amino acids including (3S)-beta-phenylalanine.
- It also acts on medium-chain-length alkanoic acids as EC 6.2.1.2.
- In taxol-producing trees the enzyme is involved in taxol biosynthesis.
